Organism: Penicillium crustosum G10
Core enzymes: HR-PKS

Genes, in cluster order
- xilC (PCG10_001211; KAF7517449.1): cytochrome P450 monooxygenase XilC
- xilB: transcription factor XilB
- xilA (PCG10_001212; KAF7517450.1): polyketide synthase XilA

References: PMID 35628749, doi:10.3390/jof8050493

The cluster makes xylariolide D (FunBGCs FBGC00544).